Arachidonic Acid
Sus scrofa, Comparative Toxicogenomics Database, MeSH D016718

Effects on cell and tissue processes:
- [Dietary Fats affects long-chain fatty acid metabolic process] which results in decreased abundance of Arachidonic Acid, in Cecum (PMID 31360149)
- [[Dietary Fats co-treated with Sodium Glutamate] affects long-chain fatty acid metabolic process] which results in decreased abundance of Arachidonic Acid, in Ileum (PMID 31360149)
- Sodium Glutamate inhibits the reaction [[Dietary Fats affects long-chain fatty acid metabolic process] which results in decreased abundance of Arachidonic Acid], in Cecum (PMID 31360149)
